One subsystem of Fuentealb2016 - Genome-scale metabolic reconstruction (iPF215) of Piscirickettsia salmonis LF-89 (BioModels MODEL1610250000), a genome-scale metabolic model of Piscirickettsia salmonis: 31 reactions.

Boundary reactions, cytoplasm, both ways: PPi; Na+; CO2; L-Valine; L-Histidine; L-Threonine; K+; L-Tyrosine; H+; L-Leucine; L-Lysine; L-Cysteine; Urea; H2O; Glycerol-3-phosphate; L-Proline; Ethanol; Mg; NH3; Phosphate; Formamide; Riboflavin; PAN; L-Phenylalanine; Biomass; L-Isoleucine; O2; L-Arginine; L-Methionine; Galactose; L-Glutamate.

Subsystem: Exchange